Lipopolysaccharide metabolism in Salmonella heidelberg (strain SL476)

Class: Bacterial outer membrane biogenesis

Member: Lipopolysaccharide core heptose(II)-phosphate phosphatase, gene ais (SeHA_C2536), UniProt B4TBG3, EC 3.1.3.-
  Location: Periplasm
  Function: Catalyzes the dephosphorylation of heptose(II) of the outer membrane lipopolysaccharide core.
  Evidence for the pathway: by sequence model
